NDUFB7 (NADH dehydrogenase (ubiquinone) 1 beta subcomplex, 7, 18kDa)
Signalling relations curated in SPIKE. Organism: Homo sapiens.

- Member of: HP subcomplex (complex)